Ganglioside GQ1c(d20:1(4E))

SwissLipids class SLM:000758582.
Synonyms: N-acetyl-alpha-neuraminosyl-(2->3)-beta-D-galactosyl-(1->3)-N-acetyl-beta-D-galactosaminyl-(1->4)-[N-acetyl-alpha-neuraminosyl-(2->8)-N-acetyl-alpha-neuraminosyl-(2->8)-N-acetyl-alpha-neuraminosyl-(2->3)]-beta-D-galactosyl-(1->4)-beta-D-glucosyl-(1<->1')-ceramide(d20:1(4E))(4-)
Parent class: Ganglioside GQ1c
Formula: C91H147N6O55R
SMILES: [C@@]1(O[C@]([C@@H]([C@H](C1)O)NC(C)=O)([C@@H]([C@H](O[C@]2(O[C@]([C@@H]([C@H](C2)O)NC(C)=O)([C@@H]([C@@H](CO)O[C@]3(O[C@]([C@@H]([C@H](C3)O)NC(C)=O)([C@@H]([C@@H](CO)O)O)[H])C(=O)[O-])O)[H])C(=O)[O-])CO)O)[H])(C([O-])=O)O[C@H]4[C@H]([C@H](O[C@H]([C@@H]4O)O[C@@H]5[C@H](O[C@@H](OC[C@@H]([C@@H](/C=C/CCCCCCCCCCCCCCC)O)NC(=O)*)[C@@H]([C@H]5O)O)CO)CO)O[C@H]6[C@@H]([C@H]([C@@H](O)[C@H](O6)CO)O[C@H]7[C@@H]([C@@H](O[C@]8(O[C@]([C@@H]([C@H](C8)O)NC(C)=O)([C@@H]([C@H](O)CO)O)[H])C([O-])=O)[C@H]([C@H](O7)CO)O)O)NC(C)=O
ChEBI: CHEBI:141719
Lipid structures in the class: 85